Structural replacement of LCBs and sterol in S
Biological Importance of Complex Sphingolipids and Their Structural Diversity in Budding Yeast Saccharomyces cerevisiae. Motohiro Tani, et al. Int J Mol Sci. 2024 Nov;25(22). PMC11594620, F4

Structural replacement of LCBs and sterol in S. cerevisiae. The main structure of LCB in S. cerevisiae is phytosphingosine (PHS), while sphingosine (SPH), which is the main structure of LCB in mammals, is not biosynthesized. Furthermore, S. cerevisiae biosynthesizes ergosterol, whereas in mammals it is cholesterol. In SPH cells, the endogenous LCB biosynthesis pathway is completely lost, and SPH is supplied from outside the cell to synthesize Cers and complex sphingolipids, resulting in cells that have sphingolipids containing SPH [94,95]. In SPH/Chol cells, in addition to the structural substitution of LCB, the structure of sterol is also replaced by cholesterol [95]
